EC 6.3.5.5: carbamoyl-phosphate synthase (glutamine-hydrolysing) (BRENDA) (part 5 of 6)
Reaction: 2 ATP + L-glutamine + hydrogencarbonate + H2O = 2 ADP + phosphate + L-glutamate + Carbamoyl phosphate

Devroede, N.; Huysveld, N.; Charlier, D. Mutational analysis of intervening sequences connecting the binding sites for integration host factor, PepA, PurR, and RNA polymerase in the control region of the Escherichia coli carAB operon, encoding carbamoylphosphate synthase (2006), J. Bacteriol., 188, 3236-3245.
Organisms: Escherichia coli
Names used: Carbamoylphosphate synthase

Lindley, T.E.; Laberge, T.; Hall, A.; Hewett-Emmett, D.; Walsh, P.J.; Anderson, P.M. Sequence, expression and evolutionary relationships of carbamoyl phosphate synthetase I in the toad Xenopus laevis (2007), J. Exp. Zool. A, 307, 163-175.
Organisms: Homo sapiens
Substrates and products: 2 ATP + L-Gln + HCO3- -> 2 ADP + phosphate + L-Glu + carbamoyl phosphate
Cofactors: ATP
Localisation: cytosol
Names used: CPSase type II

McPhail, D.; Cheung, M.K.; Brown, J.; Shepherdson, M. Factors accelerating pyrimidine production in Deinococcus radiophilus (2009), Arch. Microbiol., 191, 73-82.
Organisms: Deinococcus radiophilus, Deinococcus radiophilus NCIMB 10648
Protein: NCIMB 10648 [Deinococcus radiophilus, Deinococcus radiophilus NCIMB 10648]
Natural substrates and products: ATP + L-glutamine + HCO3- + H2O -> ADP + phosphate + L-glutamate + carbamoyl phosphate [Deinococcus radiophilus, Deinococcus radiophilus NCIMB 10648]
Substrates and products: ATP + L-glutamine + HCO3- + H2O -> ADP + phosphate + L-glutamate + carbamoyl phosphate (substrate-channelling, the enzyme is also active with NH3 as nitrogen source, cf. EC 6.3.4.16) [Deinococcus radiophilus, Deinococcus radiophilus NCIMB 10648]; assay method development based on the fixation of 14C from the substrate bicarbonate to give radioactive products. In the coupled assay the carbamoyl phosphate product of the enzyme is converted to carbamoyl aspartate in the presence of aspartate and aspartate transcarbamoylase, substrate-channelling between aspartate aminotransferase and CPSase, overview [Deinococcus radiophilus, Deinococcus radiophilus NCIMB 10648]
Cofactors: ATP [Deinococcus radiophilus]
Metals and ions: Mg2+ [Deinococcus radiophilus]
pH optimum: 8 (assay at) [Deinococcus radiophilus]
Temperature optimum: 37 °C (assay at) [Deinococcus radiophilus]
Purification: native enzyme partially [Deinococcus radiophilus]
Names used: carbamoyl phosphate synthetase [Deinococcus radiophilus]; CPSase [Deinococcus radiophilus]

Fan, Y.; Lund, L.; Yang, L.; Raushel, F.M.; Gao, Y.Q. Mechanism for the transport of ammonia within carbamoyl phosphate synthetase determined by molecular dynamics simulations (2008), Biochemistry, 47, 2935-2944.
Organisms: Escherichia coli
Reaction and mechanism: 2 ATP + L-glutamine + hydrogencarbonate + H2O = 2 ADP + phosphate + L-glutamate + carbamoyl phosphate (reaction mechanism, the ammonium is channeled as ammonia through a channel formed by the small subunit by forming and breaking hydrogen bonds to Gly292, Ser35, Pro358, Gly293, and Thr37 in a stepwise fashion as it travels through the hydrophilic passage toward the subunit interface)
Natural substrates and products: ATP + L-glutamine + HCO3- + H2O -> ADP + phosphate + L-glutamate + carbamoyl phosphate (CPS1 plays a critical role in the biosynthesis of pyrimidine nucleotides and the detoxification of ammonia); CPS uses the hydrolysis of glutamine as a localized source of ammonia for biosynthetic transformations
Substrates and products: ATP + L-glutamine + HCO3- + H2O <=> ADP + phosphate + L-glutamate + carbamoyl phosphate (the enzyme from Escherichia coli catalyzes the synthesis of carbamoyl phosphate from bicarbonate, glutamine, and two molecules of ATP via a chemical mechanism that involves four separate reactions and three unstable intermediates, e.g. carboxyphosphate and carbamate); the smaller subunit contains the binding site for the hydrolysis of glutamine, whereas the large subunit catalyzes the formation of carbamoyl phosphate. Molecular dynamics simulations and free-energy profile for the transfer of ammonia and ammonium through a tunnel in the small subunit of CPS, by use of the enzyme's crystal structure, resulting in five successful trajectories for ammonia transfer, while ammonium is immobilized in a water pocket inside the small subunit of the heterodimeric protein, the carbamate tunnel connects the two active sites within the large subunit to one another and guides the unstable carbamate intermediate to the site of phosphorylation, mechanism, overview
Cofactors: ATP
Metals and ions: Mg2+
Subunits: x * 40000 + x * 118000; the smaller subunit contains the binding site for the hydrolysis of glutamine, whereas the large subunit catalyzes the formation of carbamoyl phosphate. The enzyme posssesses three distinct active sites and an ammonia tunnel, that starts at the active site in the small subunit and leads to the active site in the N-terminal domain of the large subunit
Molecular weight: 40000 Da (x * 40000 + x * 118000); 118000 Da (x * 40000 + x * 118000)
Names used: carbamoyl phosphate synthetase; carbamoyl phosphate synthetase 1; CPS; CPS1; carbamoyl phosphate synthetase is a member of the amidotransferase family of enzymes

Fox, B.A.; Ristuccia, J.G.; Bzik, D.J. Genetic identification of essential indels and domains in carbamoyl phosphate synthetase II of Toxoplasma gondii (2008), Int. J. Parasitol., 39, 533-539.
Organisms: Toxoplasma gondii
Protein: strains cps1-1 and RH
Natural substrates and products: ATP + L-glutamine + HCO3- + H2O -> ADP + phosphate + L-glutamate + carbamoyl phosphate (allosteric regulation and CPSII regulatory domains, overview)
Substrates and products: ATP + L-glutamine + HCO3- + H2O -> ADP + phosphate + L-glutamate + carbamoyl phosphate
Cofactors: ATP
Metals and ions: Mg2+
Activators (+): CPSII GATase domain as well as the C-terminal allosteric regulatory domain are essential, critical dependence on the apicomplexan CPSII GATase domain in vivo, overview
Source tissue: tachyzoite (maintained in human foreskin fibroblasts)
Variants: C345A (site-directed mutagenesis of an essential catalytic triad residue of the GATase domain, the mutation completely abolishes complementation activity and GATase activity); disruption of Toxoplasma gondii CPSII induces a severe uracil auxotrophy with no detectable parasite replication in vitro and complete attenuation of virulence in mice. A CPSII cDNA minigene efficiently complements the uracil auxotrophy of CPSII-deficient mutants, restoring parasite growth and virulence, engineered mutations within, or proximal to, but the catalytic triad of the N-terminal glutamine amidotransferase domain inactivates the complementation activity of CPSII and demonstrates a critical dependence on the apicomplexan CPSII GATase domain in vivo; N348A (site-directed mutagenesis, the mutation reduces complementation activity, GATase activity and the initial growth rate, but the N348A mutant exhibits the high virulence phenotype of the parental RH strain in C57Bl/6 mice); N348R (site-directed mutagenesis, the mutation completely abolishes complementation activity and GATase activity)
Cloning: construction and expression of a functional minigene of CPSII for functional complementation of mutants, overview
Application: drug development (CPSII is a potential parasite-selective target for drug development)
Names used: carbamoyl phosphate synthetase II; CPSII

Hart, E.J.; Powers-Lee, S.G. Role of Cys1327 and Cys1337 in redox sensitivity and allosteric monitoring in human carbamoyl phosphate synthetase (2008), J. Biol. Chem., 284, 5977-5985.
Organisms: Escherichia coli
Natural substrates and products: ATP + L-glutamine + HCO3- + H2O -> ADP + phosphate + L-glutamate + carbamoyl phosphate
Substrates and products: ATP + L-glutamine + HCO3- + H2O -> ADP + phosphate + L-glutamate + carbamoyl phosphate (neither residue P909 nor residue G919 is critical for eCPS function due to the absence of vicinal cysteinyl residues in wild-type eCPS)
Cofactors: ATP
Metals and ions: Mg2+
Activators (+): allosteric effectors bind at domain D of eCPS; ornithine (co-substrate with carbamoyl phosphate for the second step of arginine biosynthesis, acts as a positive allosteric effector for eCPS, the catalyst for the first pathway step)
Inhibitors (-): allosteric effectors bind at domain D of eCPS; UMP (product of the pyrimidine nucleotide pathway, acts as a negative allosteric effector for eCPS, which also catalyzes the first step of this pathway)
Specific activity: 0.348 µmol/min/mg (recombinant mutant P909C/G919C); 0.472 µmol/min/mg (recombinant mutant P909C); 0.524 µmol/min/mg (recombinant mutant G919C); 0.855 µmol/min/mg (recombinant wild-type enzyme)
Variants: G919C (site-directed mutagenesis, the mutant shows reduced activity compared to the wild-type enzyme); P909C (site-directed mutagenesis, the mutant shows reduced activity compared to the wild-type enzyme); P909C/G919C (site-directed mutagenesis, the mutant shows reduced activity compared to the wild-type enzyme)
Subunits: crystal structure modelling and analysis, A2 is the glutamine amidotransferase domain and A1 is involved in communicating active site occupancy between the amidotransferase and synthetase active sites. Domains B and C are regions of internal duplication andeach contains an ATP grasp fold. Domains D' and D contain the interfaces for eCPS self-association. In addition to this role, domain D is the site for allosteric regulation of eCPS. The intramolecular tunnel connecting the three active sites; octamer (4 * 42000 + 4 * 118000)
Molecular weight: 42000 Da (4 * 42000 + 4 * 118000); 118000 Da (4 * 42000 + 4 * 118000)
pH optimum: 7.6 (assay at)
Temperature optimum: 25-37 °C (assay at)
Cloning: expression of wild-type and mutant enzymes
Names used: carbamoyl-phosphate synthetase; CPS

Hart, E.J.; Powers-Lee, S.G. Mutation analysis of carbamoyl phosphate synthetase: does the structurally conserved glutamine amidotransferase triad act as a functional dyad? (2008), Protein Sci., 17, 1120-1128.
Organisms: Escherichia coli
Reaction and mechanism: 2 ATP + L-glutamine + hydrogencarbonate + H2O = 2 ADP + phosphate + L-glutamate + carbamoyl phosphate (mechanism for the generation of ammonia within the L-glutamine amidotransferase domain of CPS, detailed overview)
Natural substrates and products: ATP + L-glutamine + HCO3- + H2O -> ADP + phosphate + L-glutamate + carbamoyl phosphate
Substrates and products: ATP + L-glutamine + HCO3- + H2O -> ADP + phosphate + L-glutamate + carbamoyl phosphate (evolutionarily conserved triad glutamine amidotransferase, GAT, domains catalyze the cleavage of L-glutamine to yield ammonia and sequester the ammonia in a tunnel until delivery to a variety of acceptor substrates in synthetase domains of variable structure. The Cys269 and His353 catalytic triad residues are essential for L-glutamine hydrolysis, whereas Glu355 is not critical for eCPS activity, Gln351 plays a key role in L-glutamine binding, overview)
Cofactors: ATP
Metals and ions: Mg2+
KM: kinetics of wild-type and mutant enzymes in L-glutamine-dependent and bicarbonate-dependent ATPase activities, overview; 0.027 mM for ATP (pH 7.6, 25°C, mutant D334A, L-glutamine hydrolysis); 0.044 mM for ATP (pH 7.6, 25°C, wild-type enzyme, L-glutamine hydrolysis); 0.052 mM for ATP (pH 7.6, 25°C, mutant Q351A, L-glutamine hydrolysis); 0.067 mM for ATP (pH 7.6, 25°C, mutant Q310A, L-glutamine hydrolysis); 0.075 mM for ATP (pH 7.6, 25°C, mutant N311A, L-glutamine hydrolysis); 0.13 mM for L-glutamine (pH 7.6, 25°C, wild-type enzyme, L-glutamine hydrolysis); 0.15 mM for L-glutamine (pH 7.6, 25°C, mutant Q351A, L-glutamine hydrolysis); 1.99 mM for L-glutamine (pH 7.6, 25°C, mutant Q310A, L-glutamine hydrolysis); 3.45 mM for L-glutamine (pH 7.6, 25°C, mutant N311A, L-glutamine hydrolysis); 18.87 mM for L-glutamine (pH 7.6, 25°C, mutant D334A, L-glutamine hydrolysis)
kcat: 0.53 s-1 for L-glutamine (pH 7.6, 25°C, mutant Q351A, L-glutamine hydrolysis); 1.05 s-1 for L-glutamine (pH 7.6, 25°C, mutant N311A, L-glutamine hydrolysis); 1.17 s-1 for L-glutamine (pH 7.6, 25°C, mutant D334A, L-glutamine hydrolysis); 1.33 s-1 for ATP (pH 7.6, 25°C, mutant D334A, L-glutamine hydrolysis); 1.6 s-1 for L-glutamine (pH 7.6, 25°C, mutant Q310A, L-glutamine hydrolysis); 2.13 s-1 for ATP (pH 7.6, 25°C, mutant N311A, L-glutamine hydrolysis); 2.13 s-1 for L-glutamine (pH 7.6, 25°C, wild-type enzyme, L-glutamine hydrolysis); 3.19 s-1 for ATP (pH 7.6, 25°C, mutant Q351A, L-glutamine hydrolysis); 4.79 s-1 for ATP (pH 7.6, 25°C, wild-type enzyme, L-glutamine hydrolysis); 5.75 s-1 for ATP (pH 7.6, 25°C, mutant Q310A, L-glutamine hydrolysis)
Variants: D334A (site-directed mutagenesis, the mutation has essentially no effect on the Km for L-glutamine); N311A (site-directed mutagenesis, the mutant shows increased Km for L-glutamine compared to the wild-type enzyme); Q310A (site-directed mutagenesis, the mutant shows increased Km for L-glutamine compared to the wild-type enzyme); Q351A (site-directed mutagenesis, the mutant shows highly increased Km for L-glutamine compared to the wild-type enzyme)
pH optimum: 7.6 (assay at)
Temperature optimum: 25 °C (assay at)
Cloning: expression of wild-type and mutant enzymes in Escherichia coli strain L673
Names used: carbamoyl phosphate synthetase; CPS

Potel, F.; Valadier, M.H.; Ferrario-Mery, S.; Grandjean, O.; Morin, H.; Gaufichon, L.; Boutet-Mercey, S.; Lothier, J.; Rothstein, S.J.; Hirose, N.; Suzuki, A. Assimilation of excess ammonium into amino acids and nitrogen translocation in Arabidopsis thaliana - roles of glutamate synthases and carbamoylphosphate synthetase in leaves (2009), FEBS J., 276, 4061-4076.
Organisms: Arabidopsis thaliana
Protein: genes carA and carB encoding the small and large subunit of the CPSase
Natural substrates and products: 2 ATP + L-glutamine + HCO3- + H2O -> 2 ADP + phosphate + L-glutamate + carbamoyl phosphate
Cofactors: ATP
Function: physiological function (carbamoylphosphate synthetase plays a specific physiological role in ammonium assimilation in the mesophyll and phloem for the synthesis and transport of glutamine, glutamate, and derived amino acids, overview)
Expression: down-regulated (carB expression is partly downregulated by ammonium treatment, while carA expression is unaffected)
Localisation: mitochondrion
Source tissue: leaf; mesophyll; phloem; root
Variants: construction of carB mutants lacking a functional large subunit. The carB mutant shows negligible effects on overall arginine levels. The levels of ornithine, citrulline and arginine remain low in the mutant. the ammonium level of carB mutant cells are similar to the wild-type in air, overview
Subunits: heterodimer (small and large subunit, the small subunit contains a class I (trpG)-type glutaminase domain to hydrolyze glutamine to ammonia. carB is composed of three exons encoding a 120 kDa large subunit, consisting of the duplicated synthetase regions and the ATP-binding domains to synthesize carbamoyl phosphate)
Names used: glutamine-hydrolyzing CPSase

Fan, Y.; Lund, L.; Shao, Q.; Gao, Y.Q.; Raushel, F.M. A combined theoretical and experimental study of the ammonia tunnel in carbamoyl phosphate synthetase (2009), J. Am. Chem. Soc., 131, 10211-10219.
Organisms: Escherichia coli
Reaction and mechanism: 2 ATP + L-glutamine + hydrogencarbonate + H2O = 2 ADP + phosphate + L-glutamate + carbamoyl phosphate (reaction mechanism with four separate reactions and three discrete, reactive, and unstable intermediates involved, overview. The small subunit contains the active site for the hydrolysis of glutamine, which is hydrolyzed to glutamate and ammonia via a thioester intermediate. The ammonia derived from this reaction travels 45 A to the active site for the synthesis of the carboxy phosphate intermediate, located in the N-terminal half of the large subunit. The carbamate intermediate, formed by the reaction of ammonia with carboxy phosphate, is subsequently channeled 45 A to the active site, located at the C-terminus of the large subunit, for the synthesis of carbamoyl phosphate, which is phosphorylated by the second molecule of MgATP to form the ultimate product carbamoyl phosphate. Molecular dynamics simulations, kinetic and dynamic of the mechanism for ammonia migration at the atomic level, free-energy profile for the remainder of the ammonia tunnel within CPS using the umbrella sampling technique, overview)
Natural substrates and products: 2 ATP + L-glutamine + HCO3- + H2O -> 2 ADP + phosphate + L-glutamate + carbamoyl phosphate (product: carbamoyl phosphate is utilized in the biosynthesis of arginine and pyrimidine nucleotides)
Substrates and products: 2 ATP + L-glutamine + HCO3- + H2O -> 2 ADP + phosphate + L-glutamate + carbamoyl phosphate
Cofactors: ATP
Metals and ions: Mg2+
Variants: A251C (site-directed mutagenesis in the ammonia tunnel, analysis of secondary structure by circular dichroism measurements); A311L (site-directed mutagenesis in the ammonia tunnel, analysis of secondary structure by circular dichroism measurements); A314C (site-directed mutagenesis in the ammonia tunnel, analysis of secondary structure by circular dichroism measurements); C232G/A251G/A314G (site-directed mutagenesis in the ammonia tunnel, analysis of secondary structure by circular dichroism measurements); C232V/A251V/A314V (site-directed mutagenesis in the ammonia tunnel, analysis of secondary structure by circular dichroism measurements); I352F (site-directed mutagenesis in the ammonia tunnel, analysis of secondary structure by circular dichroism measurements); S35Y (site-directed mutagenesis in the ammonia tunnel, analysis of secondary structure by circular dichroism measurements); T249V (site-directed mutagenesis in the ammonia tunnel, analysis of secondary structure by circular dichroism measurements)
Subunits: heterodimer (1 * 42000, small subunit, + 118000, large subunit); presence of three spatially distinct active sites that are linked by two long molecular tunnels that extend approximately 100 A from one end of the protein to the other
Molecular weight: 42000 Da (1 * 42000, small subunit, + 118000, large subunit)
pH optimum: 7.6 (assay at)
Cloning: expression of mutant enzymes in Escherichia coli strain RC50
Purification: recombinant mutant enzymes from Escherichia coli strain RC50 to over 95% purity
Names used: carbamoyl phosphate synthetase; CPS

Arioli, S.; Monnet, C.; Guglielmetti, S.; Mora, D. Carbamoylphosphate synthetase activity is essential for the optimal growth of Streptococcus thermophilus in milk (2009), J. Appl. Microbiol., 107, 348-354.
Organisms: Streptococcus thermophilus
Protein: B2G3Q3 (carB; DSM20617, gene carB)
Natural substrates and products: 2 ATP + L-glutamine + HCO3- + H2O -> 2 ADP + phosphate + L-glutamate + carbamoyl phosphate
Cofactors: ATP
Function: physiological function (carbamoylphosphate synthetase activity is essential for the optimal growth and acidification of Streptococcus thermophilus in cow milk)
Source tissue: cell culture (growth medium is bovine milk)
Variants: construction by gene replacement and phenotype of a carbamoylphosphate synthetase-negative mutant A17, i.e. DELTAcarB, overview. CO2 depletion or carB gene inactivation determines the auxotrophy of Streptococcus thermophilus for L-arginine and uracil. The parent strain grows faster than the mutant, even when milk is supplemented with uracil or arginine
Cloning: gene carB, DNA and amino acid sequence determination and analysis
Names used: CPS

Borawski, J.; Troke, P.; Puyang, X.; Gibaja, V.; Zhao, S.; Mickanin, C.; Leighton-Davies, J.; Wilson, C.J.; Myer, V.; Cornellataracido, I.; Baryza, J.; Tallarico, J.; Joberty, G.; Bantscheff, M.; Schirle, M.; Bouwmeester, T.; Mathy, J.E.; Lin, K.; Compton, T.; Labow, M.; Wiedmann, B.; Gaither, L.A. Class III phosphatidylinositol 4-kinase alpha and beta are novel host factor regulators of hepatitis C virus replication (2009), J. Virol., 83, 10058-10074.
Organisms: Hepacivirus C
Protein: HCV, gene CAD
Natural substrates and products: the enzyme is organized as CAD, i.e. carbamoyl-phosphate synthetase 2, aspartate transcarbamylase, and dihydroorotase, a tripartite enzyme that catalyzes the first three steps of pyrimidine biosynthesis
Cofactors: ATP
Inhibitors (-): leflunomide; both the Luc-1b replicon and JFH1-2a virus expression inhibit CAD
Function: metabolism (the enzyme is organized as CAD, i.e. carbamoyl-phosphate synthetase 2, aspartate transcarbamylase, and dihydroorotase, a tripartite enzyme that catalyzes the first three steps of pyrimidine biosynthesis); physiological function (the enzyme is essential for HCV infection and replication in human liver cells)
Variants: downregulation of CAD, i.e. carbamoyl-phosphate synthetase 2, aspartate transcarbamylase, and dihydroorotase, by specific siRNA
Names used: carbamoyl-phosphate synthetase 2

Brady, B.S.; Hyman, B.C.; Lovatt, C.J. Regulation of CPSase, ACTase, and OCTase genes in Medicago truncatula: Implications for carbamoylphosphate synthesis and allocation to pyrimidine and arginine de novo biosynthesis (2010), Gene, 462, 18-25.
Organisms: Medicago truncatula
Protein: CPSs1 (B9V284)
Expression: down-regulated (accumulation of CPSase gene transcripts is highly reduced following seedling incubation with uridine); up-regulated (mRNA levels of MtCPSs1 and MtCPSs2 are significantly increased after supplying plants with ornithine alone or in combination with uridine or arginine compared to plants treated with only uridine or arginine, respectively)
Source tissue: seedling
Names used: Carbamoylphosphate synthetase; MtCPSs1; MtCPSs2

Lund, L.; Fan, Y.; Shao, Q.; Gao, Y.; Raushel, F. Carbamate transport in carbamoyl phosphate synthetase: A theoretical and experimental investigation (2010), J. Am. Chem. Soc., 132, 3870-3878.
Organisms: Escherichia coli
Protein: carB (P00968) (carB (P00968): large subunit)
Reaction and mechanism: 2 ATP + L-glutamine + hydrogencarbonate + H2O = 2 ADP + phosphate + L-glutamate + carbamoyl phosphate (carbamate, the product of the reaction involving ATP, bicarbonate, and ammonia, must be delivered from the site of formation to the site of utilization by traveling nearly 40 A within the enzyme. The tunnel is composed of three continuous water pockets and two narrow connecting parts, near residues A23 and G575. The two narrow parts render two free energy barriers of 6.7 and 8.4 kcal/mol, respectively. Three water pockets are filled with about 21, 9, and 9 waters, respectively, and the corresponding relative free energies of carbamate residing in these free energy minima are 5.8, 0, and 1.6 kcal/mol, respectively. The release of phosphate into solution at the site for the formation of carbamate allows the side chain of R306 to rotate toward E25, E383, and E604. This rotation is virtually prohibited by a barrier of at least 23 kcal/mol when phosphate remains bound. This conformational change not only opens the entrance of the tunnel but also shields the charge-charge repulsion from the three glutamate residues when carbamate passes through the tunnel)
Substrates and products: 2 ATP + L-Gln + HCO3- + H+ + H2O -> 2 ADP + phosphate + L-glutamate + carbamoyl phosphate
KM: 0.013 mM for ATP (mutant G575K, HCO3-dependent ATPase activity, pH 7.6, temperature not specified in the publication); 0.014 mM for ATP (mutant G575F, Gln-dependent ATPase activity, pH 7.6, temperature not specified in the publication); 0.014 mM for ATP (mutant G575F, HCO3-dependent ATPase activity, pH 7.6, temperature not specified in the publication); 0.022 mM for ADP (mutant A23K, ATP-synthesis, pH 7.6, temperature not specified in the publication); 0.03 mM for ADP (mutant G575F, ATP-synthesis, pH 7.6, temperature not specified in the publication); 0.03 mM for ATP (mutant M378E, HCO3-dependent ATPase activity, pH 7.6, temperature not specified in the publication); 0.051 mM for ATP (wild-type, HCO3-dependent ATPase activity, pH 7.6, temperature not specified in the publication); 0.054 mM for ADP (mutant G575K, ATP-synthesis, pH 7.6, temperature not specified in the publication); 0.07 mM for ATP (mutant G575K, Gln-dependent ATPase activity, pH 7.6, temperature not specified in the publication); 0.088 mM for ADP (mutant M174E, ATP-synthesis, pH 7.6, temperature not specified in the publication); 0.1 mM for L-Gln (mutant A23K, glutaminase activity pH 7.6, temperature not specified in the publication); 0.12 mM for ATP (mutant A23F, HCO3-dependent ATPase activity, pH 7.6, temperature not specified in the publication); 0.13 mM for ADP (mutant M378E, ATP-synthesis, pH 7.6, temperature not specified in the publication); 0.13 mM for ADP (wild-type, ATP-synthesis, pH 7.6, temperature not specified in the publication); 0.15 mM for L-Gln (wild-type, glutaminase activity pH 7.6, temperature not specified in the publication); 0.16 mM for L-Gln (mutant I18W/A23F/C24F, glutaminase activity pH 7.6, temperature not specified in the publication); 0.16 mM for ATP (mutant M378E, Gln-dependent ATPase activity, pH 7.6, temperature not specified in the publication); 0.17 mM for L-Gln (mutant G575K, glutaminase activity pH 7.6, temperature not specified in the publication); 0.17 mM for ADP (mutant M174E/M378E, ATP-synthesis, pH 7.6, temperature not specified in the publication); 0.18 mM for ADP (mutant I18W/A23F/C24F, ATP-synthesis, pH 7.6, temperature not specified in the publication); 0.18 mM for L-Gln (mutant L720E, glutaminase activity pH 7.6, temperature not specified in the publication); 0.18 mM for L-Gln (mutant M911E, glutaminase activity pH 7.6, temperature not specified in the publication); 0.19 mM for L-Gln (mutant G575F, glutaminase activity pH 7.6, temperature not specified in the publication); 0.21 mM for L-Gln (mutant A23F, glutaminase activity pH 7.6, temperature not specified in the publication); 0.21 mM for ATP (mutant I18W/A23F/C24F, HCO3-dependent ATPase activity, pH 7.6, temperature not specified in the publication); 0.22 mM for ATP (mutant L720E, HCO3-dependent ATPase activity, pH 7.6, temperature not specified in the publication); 0.23 mM for L-Gln (mutant L648E, glutaminase activity pH 7.6, temperature not specified in the publication); 0.24 mM for ATP (wild-type, Gln-dependent ATPase activity, pH 7.6, temperature not specified in the publication); 0.25 mM for ATP (mutant I18W/A23F/C24F, Gln-dependent ATPase activity, pH 7.6, temperature not specified in the publication); 0.26 mM for ATP (mutant M911E, HCO3-dependent ATPase activity, pH 7.6, temperature not specified in the publication); 0.28 mM for ATP (mutant M174E/M378E, Gln-dependent ATPase activity, pH 7.6, temperature not specified in the publication); 0.29 mM for ATP (mutant M174E/M378E, HCO3-dependent ATPase activity, pH 7.6, temperature not specified in the publication); 0.33 mM for ATP (mutant A23K, HCO3-dependent ATPase activity, pH 7.6, temperature not specified in the publication); 0.34 mM for ADP (mutant L648E, ATP-synthesis, pH 7.6, temperature not specified in the publication); 0.35 mM for L-Gln (mutant M378E, glutaminase activity pH 7.6, temperature not specified in the publication); 0.36 mM for ATP (mutant M174E, HCO3-dependent ATPase activity, pH 7.6, temperature not specified in the publication)
KM: 0.38 mM for ATP (mutant A23K, Gln-dependent ATPase activity, pH 7.6, temperature not specified in the publication); 0.39 mM for L-Gln (mutant M174E, glutaminase activity pH 7.6, temperature not specified in the publication); 0.42 mM for ADP (mutant L720E, ATP-synthesis, pH 7.6, temperature not specified in the publication); 0.47 mM for L-Gln (mutant M174E/M378E, glutaminase activity pH 7.6, temperature not specified in the publication); 0.5 mM for ATP (mutant L648E, HCO3-dependent ATPase activity, pH 7.6, temperature not specified in the publication); 0.53 mM for ADP (mutant A23F, ATP-synthesis, pH 7.6, temperature not specified in the publication); 0.69 mM for ATP (mutant M174E, Gln-dependent ATPase activity, pH 7.6, temperature not specified in the publication); 1 mM for ATP (mutant M911E, Gln-dependent ATPase activity, pH 7.6, temperature not specified in the publication); 1.2 mM for ATP (mutant L648E, Gln-dependent ATPase activity, pH 7.6, temperature not specified in the publication); 1.6 mM for ATP (mutant A23F, Gln-dependent ATPase activity, pH 7.6, temperature not specified in the publication); 1.7 mM for ATP (mutant L720E, Gln-dependent ATPase activity, pH 7.6, temperature not specified in the publication)
kcat: 0.006 s-1 for ATP (mutant I18W/A23F/C24F, Gln-dependent ATPase activity, pH 7.6, temperature not specified in the publication); 0.01 s-1 for ATP (mutant I18W/A23F/C24F, value below 0.01, CP-synthesis (co-substrate: L-Gln, HCO3-), pH 7.6, temperature not specified in the publication); 0.01 s-1 for ATP (mutant L648E,value below 0.01, CP-synthesis (co-substrate: L-Gln, HCO3-), pH 7.6, temperature not specified in the publication); 0.01 s-1 for ATP (mutant L720E, value below 0.01, CP-synthesis (co-substrate: L-Gln, HCO3-), pH 7.6, temperature not specified in the publication); 0.01 s-1 for ATP (mutant M174E/M378E, value below 0.01, CP-synthesis (co-substrate: L-Gln, HCO3-), pH 7.6, temperature not specified in the publication); 0.01 s-1 for ADP (mutant M911E, value below 0.01, ATP-synthesis, pH 7.6, temperature not specified in the publication); 0.012 s-1 for ATP (mutant M378E, CP-synthesis (co-substrate: L-Gln, HCO3-), pH 7.6, temperature not specified in the publication); 0.013 s-1 for ATP (mutant M378E, HCO3-dependent ATPase activity, pH 7.6, temperature not specified in the publication); 0.015 s-1 for ATP (mutant M911E, value below 0.01, CP-synthesis (co-substrate: L-Gln, HCO3-), pH 7.6, temperature not specified in the publication); 0.024 s-1 for ADP (mutant L648E, ATP-synthesis, pH 7.6, temperature not specified in the publication); 0.028 s-1 for ATP (mutant M174E/M378E, HCO3-dependent ATPase activity, pH 7.6, temperature not specified in the publication); 0.031 s-1 for ADP (mutant L720E, ATP-synthesis, pH 7.6, temperature not specified in the publication); 0.033 s-1 for ATP (mutant A23F, CP-synthesis (co-substrate: L-Gln, HCO3-), pH 7.6, temperature not specified in the publication); 0.035 s-1 for ATP (mutant M378E, Gln-dependent ATPase activity, pH 7.6, temperature not specified in the publication); 0.039 s-1 for ATP (mutant I18W/A23F/C24F, HCO3-dependent ATPase activity, pH 7.6, temperature not specified in the publication); 0.043 s-1 for ATP (mutant M174E/M378E, Gln-dependent ATPase activity, pH 7.6, temperature not specified in the publication); 0.053 s-1 for ATP (mutant M174E, HCO3-dependent ATPase activity, pH 7.6, temperature not specified in the publication); 0.058 s-1 for ADP (mutant G575F, ATP-synthesis, pH 7.6, temperature not specified in the publication); 0.072 s-1 for ATP (mutant G575F, CP-synthesis (co-substrate: L-Gln, HCO3-), pH 7.6, temperature not specified in the publication); 0.086 s-1 for ADP (mutant I18W/A23F/C24F, ATP-synthesis, pH 7.6, temperature not specified in the publication); 0.097 s-1 for ATP (mutant A23F, HCO3-dependent ATPase activity, pH 7.6, temperature not specified in the publication); 0.1 s-1 for ADP (mutant M174E, ATP-synthesis, pH 7.6, temperature not specified in the publication); 0.1 s-1 for L-Gln (mutant M174E/M378E, glutaminase activity pH 7.6, temperature not specified in the publication); 0.11 s-1 for ATP (mutant M174E, Gln-dependent ATPase activity, pH 7.6, temperature not specified in the publication); 0.13 s-1 for L-Gln (mutant I18W/A23F/C24F, glutaminase activity pH 7.6, temperature not specified in the publication); 0.13 s-1 for L-Gln (mutant M378E, glutaminase activity pH 7.6, temperature not specified in the publication); 0.13 s-1 for ADP (wild-type, ATP-synthesis, pH 7.6, temperature not specified in the publication); 0.14 s-1 for L-Gln (mutant M911E, glutaminase activity pH 7.6, temperature not specified in the publication); 0.15 s-1 for ADP (mutant G575K, ATP-synthesis, pH 7.6, temperature not specified in the publication); 0.15 s-1 for L-Gln (mutant M174E, glutaminase activity pH 7.6, temperature not specified in the publication); 0.16 s-1 for ATP (mutant A23K, CP-synthesis (co-substrate: L-Gln, HCO3-), pH 7.6, temperature not specified in the publication); 0.17 s-1 for ATP (mutant A23K, HCO3-dependent ATPase activity, pH 7.6, temperature not specified in the publication); 0.17 s-1 for ATP (wild-type, HCO3-dependent ATPase activity, pH 7.6, temperature not specified in the publication)
kcat: 0.18 s-1 for ATP (mutant G575K, HCO3-dependent ATPase activity, pH 7.6, temperature not specified in the publication); 0.19 s-1 for ATP (mutant G575F, HCO3-dependent ATPase activity, pH 7.6, temperature not specified in the publication); 0.2 s-1 for ADP (mutant M378E, ATP-synthesis, pH 7.6, temperature not specified in the publication); 0.21 s-1 for L-Gln (mutant A23K, glutaminase activity pH 7.6, temperature not specified in the publication); 0.22 s-1 for ADP (mutant M174E/M378E, ATP-synthesis, pH 7.6, temperature not specified in the publication); 0.23 s-1 for ADP (mutant A23F, ATP-synthesis, pH 7.6, temperature not specified in the publication); 0.28 s-1 for ATP (mutant A23K, Gln-dependent ATPase activity, pH 7.6, temperature not specified in the publication); 0.32 s-1 for ADP (mutant A23K, ATP-synthesis, pH 7.6, temperature not specified in the publication); 0.33 s-1 for ATP (mutant M911E, HCO3-dependent ATPase activity, pH 7.6, temperature not specified in the publication); 0.39 s-1 for ATP (mutant L720E, HCO3-dependent ATPase activity, pH 7.6, temperature not specified in the publication); 0.5 s-1 for ATP (mutant M911E, Gln-dependent ATPase activity, pH 7.6, temperature not specified in the publication); 0.59 s-1 for ATP (mutant L648E, HCO3-dependent ATPase activity, pH 7.6, temperature not specified in the publication); 0.84 s-1 for L-Gln (mutant L720E, glutaminase activity pH 7.6, temperature not specified in the publication); 1.08 s-1 for L-Gln (mutant A23F, glutaminase activity pH 7.6, temperature not specified in the publication); 1.3 s-1 for ATP (mutant A23F, Gln-dependent ATPase activity, pH 7.6, temperature not specified in the publication); 1.3 s-1 for L-Gln (mutant L648E, glutaminase activity pH 7.6, temperature not specified in the publication); 1.9 s-1 for ATP (mutant G575K, CP-synthesis (co-substrate: L-Gln, HCO3-), pH 7.6, temperature not specified in the publication); 1.9 s-1 for ATP (mutant M174E, CP-synthesis (co-substrate: L-Gln, HCO3-), pH 7.6, temperature not specified in the publication); 1.9 s-1 for ATP (wild-type, CP-synthesis (co-substrate: L-Gln, HCO3-), pH 7.6, temperature not specified in the publication); 2 s-1 for ATP (mutant L720E, Gln-dependent ATPase activity, pH 7.6, temperature not specified in the publication); 2.2 s-1 for L-Gln (wild-type, glutaminase activity pH 7.6, temperature not specified in the publication); 3 s-1 for L-Gln (mutant G575F, glutaminase activity pH 7.6, temperature not specified in the publication); 3.1 s-1 for L-Gln (mutant G575K, glutaminase activity pH 7.6, temperature not specified in the publication); 3.2 s-1 for ATP (mutant L648E, Gln-dependent ATPase activity, pH 7.6, temperature not specified in the publication); 3.3 s-1 for ATP (mutant G575F, Gln-dependent ATPase activity, pH 7.6, temperature not specified in the publication); 3.3 s-1 for ATP (mutant G575K, Gln-dependent ATPase activity, pH 7.6, temperature not specified in the publication); 3.6 s-1 for ATP (wild-type, Gln-dependent ATPase activity, pH 7.6, temperature not specified in the publication)